Regulon: XCC2209 regulon
Organism: Stenotrophomonas maltophilia K279a
Source: RegPrecise 3
Regulator type: Transcription factor
Regulation mode: repressor
Size: 11 genes in 6 operons
Method: comparative genomics reconstruction; positions are relative to the first gene's start codon
Biological process: Sugar utilization
Regulator family: LacI
Regulator locus tag: Smlt3255
Regulog: XCC2209 - Xanthomonadales

Regulated operons:
Operon XCC2209-omp
  Site: AGATGGAAACGCTTACATTC at -46 (score 5.7)
  XCC2209 (Smlt3255): Transcriptional regulator, LacI family
  omp (Smlt3254): Putative carbohydrate outer membrane transporter, TonB-dependent
Operon bglX
  Site: GCTTGTAAACGTTTTCATCA at -30 (score 5.7)
  bglX (Smlt0449): Beta-glucosidase (EC 3.2.1.21)
Operon omp2
  Site: ATCTGAAAGCGATTACACCC at -42 (score 5.5)
  omp2 (Smlt1175): Putative carbohydrate outer membrane transporter, TonB-dependent
Operon PF10947
  Site: TCATGAAAACGTTTTCTCAC at -36 (score 5.7)
  PF10947 (Smlt4137): hypothetical protein
Operon ugpC
  Site: ACGTGAAAACGTTTACATGG at -148 (score 5.8)
  ugpC (Smlt1794): Multiple sugar ABC transporter, ATP-binding protein
Operon COG5368-ugpB-ugpA-ugpE-COG3408
  Site: CCTTGTAAACGATTTCAGAT at -31 (score 5.6)
  COG5368 (Smlt3253): Hypothetical sugar hydrolase
  ugpB (Smlt3252): Sugar ABC transporter, periplasmic sugar-binding protein
  ugpA (Smlt3251): Sugar ABC transporter, sugar permease protein 1
  ugpE (Smlt3250): Sugar ABC transporter, sugar permease protein 2
  COG3408 (Smlt3249): Hypothetical sugar binding and hydrolysis protein
